phosphoenolpyruvate carboxykinase (GTP)
EC 4.1.1.32
Class: Lyases > Carbon-carbon lyases > Carboxy-lyases
Systematic name: GTP:oxaloacetate carboxy-lyase (adding GTP; phosphoenolpyruvate-forming)
Also called: phosphoenolpyruvate carboxylase (ambiguous); phosphopyruvate carboxylase (ambiguous); phosphopyruvate (guanosine triphosphate) carboxykinase; phosphoenolpyruvic carboxykinase (GTP); phosphopyruvate carboxylase (GTP); phosphoenolpyruvic carboxylase (GTP); phosphoenolpyruvic carboxykinase (ambiguous); phosphoenolpyruvate carboxykinase (ambiguous); PEP carboxylase (ambiguous); GTP:oxaloacetate carboxy-lyase (transphosphorylating)

[Reaction]
GTP + oxaloacetate = GDP + phosphoenolpyruvate + CO2

[Reactions in KEGG]
ITP + Oxaloacetate <=> IDP + Phosphoenolpyruvate + CO2 (R00726)
GTP + Oxaloacetate <=> GDP + Phosphoenolpyruvate + CO2 (R00431)

[Substrates]
GTP; oxaloacetate

[Products]
GDP; phosphoenolpyruvate; CO2

[Pathways]
Glycolysis / Gluconeogenesis (map00010)
Citrate cycle (TCA cycle) (map00020)
Pyruvate metabolism (map00620)
Metabolic pathways (map01100)
Biosynthesis of secondary metabolites (map01110)
Microbial metabolism in diverse environments (map01120)

[Comment]
ITP can act as phosphate donor.

[Orthologs]
phosphoenolpyruvate carboxykinase (GTP) (pckA, PCK, K01596): human PCK1, PCK2

[History]
EC 4.1.1.32 created 1961

[References]
Chang HC and Lane MD. The enzymatic carboxylation of phosphoenolpyruvate. II. Purification and properties of liver mitochondrial phosphoenolpyruvate carboxykinase. J Biol Chem 241:2413-20 (1966) PMID:5911620
KURAHASHI K et al. Nucleotide specificity of oxalacetic carboxylase. J Biol Chem 226:1059-75 (1957) PMID:13438893
